# (Ala)1 (GlcNAc)2 (Gro)2 (ManNAc)1 (Rib-ol)1 (*)1 (P)3 (PP-Und)1
KEGG glycan G13179

Pathways:
  Teichoic acid biosynthesis (map00552)
